Pathway: L-phenylalanine degradation
Organism: Legionella pneumophila (strain Paris)

Class: Amino-acid degradation

Sub-pathway: acetoacetate and fumarate from L-phenylalanine
Step 4 of 6: Homogentisate 1,2-dioxygenase, gene hmgA (lpp1248), UniProt Q5X5S2, EC 1.13.11.5
  homogentisate + O2 = 4-maleylacetoacetate + H(+) [RHEA:15449]
  Cofactors: Fe cation
  Evidence for the pathway: by sequence model
